RPS4XP21 (Homo sapiens): relations recorded in Comparative Toxicogenomics Database

RPS4XP21 is affected by bisphenol A [PMID 29275510].